Organism: Francisella tularensis subsp. holarctica (strain LVS)

Member: N-acetylmuramic acid 6-phosphate etherase, gene murQ (FTL_0299), UniProt Q2A5B0, EC 4.2.1.126
  N-acetyl-D-muramate 6-phosphate + H2O = N-acetyl-D-glucosamine 6-phosphate + (R)-lactate [RHEA:26410]
  Function: Specifically catalyzes the cleavage of the D-lactyl ether substituent of MurNAc 6-phosphate, producing GlcNAc 6-phosphate and D-lactate. Together with AnmK, is also required for the utilization of anhydro-N-acetylmuramic acid (anhMurNAc) either imported from the medium or derived from its own cell wall murein, and thus plays a role in cell wall recycling.
  Evidence for the pathway: by sequence model

Pathway: N-acetylmuramate degradation (amino-sugar metabolism) in Francisella tularensis subsp. holarctica (strain LVS).
